TAF1L: pathway-derived functional interactions
Reactome functional interaction network. Organism: Homo sapiens.

- TAF1L acts on [catalysis] TP53.
- TAF1L is acted on by [catalysis, same complex, shared input] CCNH, CDK7, ERCC2, ERCC3, GTF2F1, GTF2F2, GTF2H1, GTF2H2, GTF2H3, GTF2H4, GTF2H5, MNAT1, POLR2A, POLR2B, POLR2C, POLR2D, POLR2E, POLR2F, POLR2G, POLR2H, POLR2I, POLR2J, POLR2K, POLR2L.
- TAF1L is functionally linked, without direction, to [same complex, shared input] GTF2A1, GTF2A2, GTF2B, GTF2E1, GTF2E2.
- TAF1L is functionally linked, without direction, to [same complex] TAF10, TAF11, TAF12, TAF13, TAF15, TAF2, TAF3, TAF4, TAF4B, TAF5, TAF6, TAF7, TAF9, TAF9B, TBP.